Ligand: ICI118551
Type: synthetic organic

Targets:
β1-adrenoceptor [ADRB1] (antagonist; pA2 6.6-7.3; human; PMID 15716385, 24608857, 41289653, 36495629)
β1-adrenoceptor (antagonist; pKd 7.2; turkey; PMID 21152092, 26385885)
β1-adrenoceptor [ADRB1] (antagonist; pKi 6.5-7.2; human; PMID 15655528, 9131260, 26385885, 28400472, 21865315, 24250787, 40887869, 41485077, 41289653, 36495629)
β1-adrenoceptor [Adrb1] (antagonist; pKi 6.9; rat; PMID 28400472)
β2-adrenoceptor [Adrb2] (antagonist; pKi 9.3; rat; PMID 20590599)
β2-adrenoceptor [ADRB2] (antagonist, selective; pKi 9.2-9.5; human; PMID 12237261, 26385885, 28400472, 21865315, 2823947, 40887869, 41485077, 41289653, 32832874, 36495629)
β2-adrenoceptor [ADRB2] (antagonist; pA2 8.8-10.0; human; PMID 12920204, 14645666, 12237261, 24608857, 41289653, 36495629)
β3-adrenoceptor [ADRB3] (antagonist; pKi 5.5-6.6; human; PMID 10079020, 15655528, 7921620, 14730417, 24183974, 36495629)
β3-adrenoceptor [ADRB3] (antagonist; pA2 5.8-6.1; human; PMID 16129733, 36495629)